RHEA:11180: asparagine--tRNA ligase

Enzyme classification: EC 6.1.1.22, asparagine--tRNA ligase
Equation: tRNA(Asn) + L-asparagine + ATP = L-asparaginyl-tRNA(Asn) + AMP + diphosphate + H(+)
Left side:
- tRNA(Asn): GENERIC:9659; reactive part AMP 3'-end residue (CHEBI:78442)
- L-asparagine [L-asparagine zwitterion]: CHEBI:58048; formula C4H8N2O3, charge 0; SMILES NC(=O)C[C@H]([NH3+])C(=O)[O-]
- ATP [ATP(4−)]: CHEBI:30616; formula C10H12N5O13P3, charge -4; SMILES Nc1ncnc2c1ncn2[C@@H]1O[C@H](COP(=O)([O-])OP(=O)([O-])OP(=O)([O-])[O-])[C@@H](O)[C@H]1O
Right side:
- L-asparaginyl-tRNA(Asn): GENERIC:9674; reactive part 3'-(L-asparaginyl)adenylyl group (CHEBI:78515)
- AMP [adenosine 5'-monophosphate(2−)]: CHEBI:456215; formula C10H12N5O7P, charge -2; SMILES Nc1ncnc2c1ncn2[C@@H]1O[C@H](COP(=O)([O-])[O-])[C@@H](O)[C@H]1O
- diphosphate [diphosphate(3−)]: CHEBI:33019; formula HO7P2, charge -3; SMILES O=P([O-])([O-])OP(=O)([O-])O
- H(+) [hydron]: CHEBI:15378; formula H, charge 1; SMILES [H+]
Reaction SMILES (left to right): *P(=O)([O-])OC[C@H]1O[C@@H](N2C=NC3=C(N)N=CN=C32)[C@H](O)[C@@H]1O.NC(=O)C[C@H]([NH3+])C(=O)[O-].NC1=NC=NC2=C1N=CN2[C@@H]1O[C@H](COP(=O)([O-])OP(=O)([O-])OP(=O)([O-])[O-])[C@@H](O)[C@H]1O>>*P(=O)([O-])OC[C@H]1O[C@@H](N2C=NC3=C2N=CN=C3N)[C@H](O)[C@@H]1OC(=O)[C@@H](N)CC(N)=O.NC1=NC=NC2=C1N=CN2[C@@H]1O[C@H](COP(=O)([O-])[O-])[C@@H](O)[C@H]1O.O=P([O-])([O-])OP(=O)([O-])O.[H+]
Status: approved, chemically balanced.
Gene Ontology function: GO:0004816 asparagine-tRNA ligase activity
Cross-references: EcoCyc ASPARAGINE--TRNA-LIGASE-RXN; MetaCyc ASPARAGINE--TRNA-LIGASE-RXN; KEGG R03648
Specific form of: tRNA(Asx) + L-aspartate + ATP = L-aspartyl-tRNA(Asx) + AMP + diphosphate (RHEA:18349)

Enzymes curated in Swiss-Prot (287 proteins, 278 organisms):
- Escherichia coli (strain K12): asnS, Asparagine--tRNA ligase (P0A8M0; experimental; PMID:1544480, PMID:2009959)
- Homo sapiens (Human): NARS1, Asparagine--tRNA ligase, cytoplasmic (O43776; experimental; PMID:32738225, PMID:32788587, PMID:9421509); NARS2, Asparaginyl-tRNA synthetase (Q96I59; experimental; PMID:25385316)
- Saccharomyces cerevisiae (strain ATCC 204508 / S288c) (Baker's yeast): SLM5, Asparagine--tRNA ligase, mitochondrial (P25345; physiological direction left-to-right; experimental; PMID:9030748); DED81, Asparagine--tRNA ligase, cytoplasmic (P38707; experimental; PMID:9605503)
- Acetivibrio thermocellus (strain ATCC 27405 / DSM 1237 / JCM 9322 / NBRC 103400 / NCIMB 10682 / NRRL B-4536 / VPI 7372) (Clostridium thermocellum): asnS, Asparagine--tRNA ligase (A3DBI2; by sequence model)
- Acholeplasma laidlawii (strain PG-8A): asnS, Asparagine--tRNA ligase (A9NE58; by sequence model)
- Actinobacillus pleuropneumoniae serotype 3 (strain JL03): asnS, Asparagine--tRNA ligase (B0BNV4; by sequence model)
- Actinobacillus pleuropneumoniae serotype 5b (strain L20): asnS, Asparagine--tRNA ligase (A3N039; by sequence model)
- Actinobacillus pleuropneumoniae serotype 7 (strain AP76): asnS, Asparagine--tRNA ligase (B3H198; by sequence model)
- Actinobacillus succinogenes (strain ATCC 55618 / DSM 22257 / CCUG 43843 / 130Z): asnS, Asparagine--tRNA ligase (A6VNV7; by sequence model)
- Aeromonas hydrophila subsp. hydrophila (strain ATCC 7966 / DSM 30187 / BCRC 13018 / CCUG 14551 / JCM 1027 / KCTC 2358 / NCIMB 9240 / NCTC 8049): asnS, Asparagine--tRNA ligase (A0KIC3; by sequence model)
- Aliivibrio fischeri (strain ATCC 700601 / ES114) (Vibrio fischeri): asnS, Asparagine--tRNA ligase (Q5E5P2; by sequence model)
- Alkaliphilus metalliredigens (strain QYMF): asnS, Asparagine--tRNA ligase (A6TVS9; by sequence model)
- Alkaliphilus oremlandii (strain OhILAs) (Clostridium oremlandii (strain OhILAs)): asnS, Asparagine--tRNA ligase (A8MJ91; by sequence model)
- Arabidopsis thaliana (Mouse-ear cress): SYNO, Asparagine--tRNA ligase, chloroplastic/mitochondrial (O48593; curator inference); SYNC3, Asparagine--tRNA ligase, cytoplasmic 3 (Q9SSK1; curator inference); SYNC2, Asparagine--tRNA ligase, cytoplasmic 2 (Q9SW95; curator inference); SYNC1, Asparagine--tRNA ligase, cytoplasmic 1 (Q9SW96; curator inference)
- Aster yellows witches'-broom phytoplasma (strain AYWB): asnS, Asparagine--tRNA ligase (Q2NIF5; by sequence model)
- Azobacteroides pseudotrichonymphae genomovar. CFP2: asnS, Asparagine--tRNA ligase (B6YRL1; by sequence model)
- Bacillus anthracis: asnS, Asparagine--tRNA ligase (Q81L32; by sequence model)
- Bacillus cereus (strain ATCC 10987 / NRS 248): asnS, Asparagine--tRNA ligase (Q72ZI3; by sequence model)
- Bacillus cereus (strain ATCC 14579 / DSM 31 / CCUG 7414 / JCM 2152 / NBRC 15305 / NCIMB 9373 / NCTC 2599 / NRRL B-3711): asnS, Asparagine--tRNA ligase (Q817I8; by sequence model)
- Bacillus cereus (strain ZK / E33L): asnS, Asparagine--tRNA ligase (Q633N6; by sequence model)
- Bacillus cytotoxicus (strain DSM 22905 / CIP 110041 / 391-98 / NVH 391-98): asnS, Asparagine--tRNA ligase (A7GTK8; by sequence model)
- Bacillus licheniformis (strain ATCC 14580 / DSM 13 / JCM 2505 / CCUG 7422 / NBRC 12200 / NCIMB 9375 / NCTC 10341 / NRRL NRS-1264 / Gibson 46): asnS, Asparagine--tRNA ligase (Q65I63; by sequence model)
- Bacillus subtilis (strain 168): asnS, Asparagine--tRNA ligase (P39772; by sequence model)
- Bacillus thuringiensis subsp. konkukian (strain 97-27): asnS, Asparagine--tRNA ligase (Q6HCW9; by sequence model)
- Bacillus velezensis (strain DSM 23117 / BGSC 10A6 / LMG 26770 / FZB42) (Bacillus amyloliquefaciens subsp. plantarum): asnS, Asparagine--tRNA ligase (A7Z5Y7; by sequence model)
- Bacteroides fragilis (strain ATCC 25285 / DSM 2151 / CCUG 4856 / JCM 11019 / LMG 10263 / NCTC 9343 / Onslow / VPI 2553 / EN-2): asnS, Asparagine--tRNA ligase (Q5L8W2; by sequence model)
- Bacteroides fragilis (strain YCH46): asnS, Asparagine--tRNA ligase (Q64P24; by sequence model)
- Bacteroides thetaiotaomicron (strain ATCC 29148 / DSM 2079 / JCM 5827 / CCUG 10774 / NCTC 10582 / VPI-5482 / E50): asnS, Asparagine--tRNA ligase (Q8A0Z8; by sequence model)
- Baumannia cicadellinicola subsp. Homalodisca coagulata: asnS, Asparagine--tRNA ligase (Q1LT63; by sequence model)
- Blochmanniella floridana: asnS, Asparagine--tRNA ligase (Q7VR09; by sequence model)
- Blochmanniella pennsylvanica (strain BPEN): asnS, Asparagine--tRNA ligase (Q492P3; by sequence model)
- Borrelia garinii subsp. bavariensis (strain ATCC BAA-2496 / DSM 23469 / PBi) (Borreliella bavariensis): asnS, Asparagine--tRNA ligase (Q662R1; by sequence model)
- Borreliella afzelii (strain PKo) (Borrelia afzelii): asnS, Asparagine--tRNA ligase (Q0SP63; by sequence model)
- Borreliella burgdorferi (strain ATCC 35210 / DSM 4680 / CIP 102532 / B31) (Borrelia burgdorferi): asnS, Asparagine--tRNA ligase (O51128; by sequence model)
- Bos taurus (Bovine): NARS, Asparagine--tRNA ligase, cytoplasmic (Q2KJG3)
- Brugia malayi (Filarial nematode worm): Asparagine--tRNA ligase, cytoplasmic (P10723)
- Buchnera aphidicola subsp. Acyrthosiphon pisum (strain APS) (Acyrthosiphon pisum symbiotic bacterium): asnS, Asparagine--tRNA ligase (P57441; by sequence model)
- Buchnera aphidicola subsp. Baizongia pistaciae (strain Bp): asnS, Asparagine--tRNA ligase (P59517; by sequence model)
- Buchnera aphidicola subsp. Schizaphis graminum (strain Sg): asnS, Asparagine--tRNA ligase (Q8K9I7; by sequence model)
- Caenorhabditis elegans: nars-1, Asparagine--tRNA ligase, cytoplasmic (Q19722)
- Chloroflexus aggregans (strain MD-66 / DSM 9485): asnS, Asparagine--tRNA ligase (B8GBG7; by sequence model)
- Chloroflexus aurantiacus (strain ATCC 29364 / DSM 637 / Y-400-fl): asnS, Asparagine--tRNA ligase (B9LCU8; by sequence model)
- Chloroflexus aurantiacus (strain ATCC 29366 / DSM 635 / J-10-fl): asnS, Asparagine--tRNA ligase (A9WA97; by sequence model)
- Clostridium acetobutylicum (strain ATCC 824 / DSM 792 / JCM 1419 / IAM 19013 / LMG 5710 / NBRC 13948 / NRRL B-527 / VKM B-1787 / 2291 / W): asnS, Asparagine--tRNA ligase (Q97E56; by sequence model)
- Clostridium beijerinckii (strain ATCC 51743 / NCIMB 8052) (Clostridium acetobutylicum): asnS, Asparagine--tRNA ligase (A6LPI6; by sequence model)
- Clostridium botulinum (strain ATCC 19397 / Type A): asnS, Asparagine--tRNA ligase (A7FRK8; by sequence model)
- Clostridium botulinum (strain Alaska E43 / Type E3): asnS, Asparagine--tRNA ligase (B2UXS0; by sequence model)
- Clostridium botulinum (strain Eklund 17B / Type B): asnS, Asparagine--tRNA ligase (B2TI01; by sequence model)
- Clostridium botulinum (strain Hall / ATCC 3502 / NCTC 13319 / Type A): asnS, Asparagine--tRNA ligase (A5HZE1; by sequence model)
- Clostridium botulinum (strain Langeland / NCTC 10281 / Type F): asnS, Asparagine--tRNA ligase (A7GB01; by sequence model)
- Clostridium kluyveri (strain ATCC 8527 / DSM 555 / NBRC 12016 / NCIMB 10680 / K1): asnS, Asparagine--tRNA ligase (A5N4F7; by sequence model)
- Clostridium novyi (strain NT): asnS, Asparagine--tRNA ligase (A0PY64; by sequence model)
- Clostridium perfringens (strain 13 / Type A): asnS, Asparagine--tRNA ligase (P58693; by sequence model)
- Clostridium perfringens (strain ATCC 13124 / DSM 756 / JCM 1290 / NCIMB 6125 / NCTC 8237 / Type A): asnS, Asparagine--tRNA ligase (Q0TMF3; by sequence model)
- Clostridium perfringens (strain SM101 / Type A): asnS, Asparagine--tRNA ligase (Q0SQ51; by sequence model)
- Clostridium tetani (strain Massachusetts / E88): asnS, Asparagine--tRNA ligase (Q899M9; by sequence model)
- Colwellia psychrerythraea (strain 34H / ATCC BAA-681) (Vibrio psychroerythus): asnS, Asparagine--tRNA ligase (Q481G3; by sequence model)
- Cytophaga hutchinsonii (strain ATCC 33406 / DSM 1761 / CIP 103989 / NBRC 15051 / NCIMB 9469 / D465): asnS, Asparagine--tRNA ligase (Q11Q97; by sequence model)
- Debaryomyces hansenii (strain ATCC 36239 / CBS 767 / BCRC 21394 / JCM 1990 / NBRC 0083 / IGC 2968) (Yeast) (Torulaspora hansenii): DED81, Asparagine--tRNA ligase, cytoplasmic (Q6BU46)
- Deinococcus deserti (strain DSM 17065 / CIP 109153 / LMG 22923 / VCD115): asnS, Asparagine--tRNA ligase (C1CV26; by sequence model)
- Deinococcus geothermalis (strain DSM 11300 / CIP 105573 / AG-3a): asnS, Asparagine--tRNA ligase (Q1IZA1; by sequence model)
- Desulfitobacterium hafniense (strain Y51): asnS, Asparagine--tRNA ligase (Q24MK1; by sequence model)
- Desulforamulus reducens (strain ATCC BAA-1160 / DSM 100696 / MI-1) (Desulfotomaculum reducens): asnS, Asparagine--tRNA ligase (A4J412; by sequence model)
- Desulfotalea psychrophila (strain LSv54 / DSM 12343): asnS, Asparagine--tRNA ligase (Q6ANL4; by sequence model)
- Dictyostelium discoideum (Social amoeba): asnS1, Asparagine--tRNA ligase, cytoplasmic (Q554D9); asnS2, Probable asparagine--tRNA ligase, mitochondrial (Q55FI3)
- Encephalitozoon cuniculi (strain GB-M1) (Microsporidian parasite): ECU09_1680, Probable asparagine--tRNA ligase, cytoplasmic (Q8SQK8)
- Enterobacter sp. (strain 638): asnS, Asparagine--tRNA ligase (A4W8U9; by sequence model)
- Enterococcus faecalis (strain ATCC 700802 / V583): asnS, Asparagine--tRNA ligase (Q831X4; by sequence model)
- Enterocytozoon bieneusi (strain H348) (Microsporidian parasite): EBI_22533, Probable asparagine--tRNA ligase, cytoplasmic (A9CTP8)
- Escherichia coli (strain ATCC 8739 / DSM 1576 / NBRC 3972 / NCIMB 8545 / WDCM 00012 / Crooks): asnS, Asparagine--tRNA ligase (B1IW01; by sequence model)
- Escherichia coli (strain UTI89 / UPEC): asnS, Asparagine--tRNA ligase (Q1RDS7; by sequence model)
- Escherichia coli O139:H28 (strain E24377A / ETEC): asnS, Asparagine--tRNA ligase (A7ZK21; by sequence model)
- Escherichia coli O157:H7: asnS, Asparagine--tRNA ligase (P58694; by sequence model)
- Escherichia coli O6:H1 (strain CFT073 / ATCC 700928 / UPEC): asnS, Asparagine--tRNA ligase (P0A8M1; by sequence model)
- Escherichia coli O6:K15:H31 (strain 536 / UPEC): asnS, Asparagine--tRNA ligase (Q0TJC3; by sequence model)
- Escherichia coli O9:H4 (strain HS): asnS, Asparagine--tRNA ligase (A7ZYN3; by sequence model)
- Fusobacterium nucleatum subsp. nucleatum (strain ATCC 25586 / DSM 15643 / BCRC 10681 / CIP 101130 / JCM 8532 / KCTC 2640 / LMG 13131 / VPI 4355): asnS, Asparagine--tRNA ligase (Q8RH70; by sequence model)
- Geobacillus thermodenitrificans (strain NG80-2): asnS, Asparagine--tRNA ligase (A4IQ54; by sequence model)
- Geobacter metallireducens (strain ATCC 53774 / DSM 7210 / GS-15): asnS, Asparagine--tRNA ligase (Q39SY7; by sequence model)
- Geobacter sulfurreducens (strain ATCC 51573 / DSM 12127 / PCA): asnS, Asparagine--tRNA ligase (Q74E08; by sequence model)
- Geotalea uraniireducens (strain Rf4) (Geobacter uraniireducens): asnS, Asparagine--tRNA ligase (A5G5R2; by sequence model)
- Glaesserella parasuis serovar 5 (strain SH0165) (Haemophilus parasuis): asnS, Asparagine--tRNA ligase (B8F3Y5; by sequence model)
- Haemophilus ducreyi (strain 35000HP / ATCC 700724): asnS, Asparagine--tRNA ligase (Q7VLL7; by sequence model)
- Haemophilus influenzae (strain ATCC 51907 / DSM 11121 / KW20 / Rd): asnS, Asparagine--tRNA ligase (P43829; by sequence model)
- Haemophilus influenzae (strain PittEE): asnS, Asparagine--tRNA ligase (A5UCB9; by sequence model)
- Haemophilus influenzae (strain PittGG): asnS, Asparagine--tRNA ligase (A5UF16; by sequence model)
- Hahella chejuensis (strain KCTC 2396): asnS, Asparagine--tRNA ligase (Q2SJV9; by sequence model)
- Halalkalibacterium halodurans (strain ATCC BAA-125 / DSM 18197 / FERM 7344 / JCM 9153 / C-125) (Bacillus halodurans): asnS, Asparagine--tRNA ligase (Q9KC78; by sequence model)
- Herpetosiphon aurantiacus (strain ATCC 23779 / DSM 785 / 114-95): asnS, Asparagine--tRNA ligase (A9AYM5; by sequence model)
- Histophilus somni (strain 129Pt) (Haemophilus somnus): asnS, Asparagine--tRNA ligase (Q0I2M9; by sequence model)
- Histophilus somni (strain 2336) (Haemophilus somnus): asnS, Asparagine--tRNA ligase (B0UTU8; by sequence model)
- Idiomarina loihiensis (strain ATCC BAA-735 / DSM 15497 / L2-TR): asnS, Asparagine--tRNA ligase (Q5QZ13; by sequence model)
- Klebsiella pneumoniae subsp. pneumoniae (strain ATCC 700721 / MGH 78578): asnS, Asparagine--tRNA ligase (A6T726; by sequence model)
- Koribacter versatilis (strain Ellin345): asnS, Asparagine--tRNA ligase (Q1IHQ3; by sequence model)
- Lacticaseibacillus paracasei (strain ATCC 334 / BCRC 17002 / CCUG 31169 / CIP 107868 / KCTC 3260 / NRRL B-441) (Lactobacillus paracasei): asnS, Asparagine--tRNA ligase (Q038W1; by sequence model)
- Lactiplantibacillus plantarum (strain ATCC BAA-793 / NCIMB 8826 / WCFS1) (Lactobacillus plantarum): asnS2, Asparagine--tRNA ligase 2 (Q88WA8); asnS1, Asparagine--tRNA ligase 1 (Q88Y40)
- Lactobacillus delbrueckii subsp. bulgaricus (strain ATCC 11842 / DSM 20081 / BCRC 10696 / JCM 1002 / NBRC 13953 / NCIMB 11778 / NCTC 12712 / WDCM 00102 / Lb 14): asnS1, Asparagine--tRNA ligase (P54262; by sequence model)
- Lactobacillus gasseri (strain ATCC 33323 / DSM 20243 / BCRC 14619 / CIP 102991 / JCM 1131 / KCTC 3163 / NCIMB 11718 / NCTC 13722 / AM63): asnS, Asparagine--tRNA ligase (Q043G9; by sequence model)
- Lactobacillus helveticus (strain DPC 4571): asnS, Asparagine--tRNA ligase (A8YVJ7; by sequence model)
- Lactobacillus johnsonii (strain CNCM I-12250 / La1 / NCC 533): asnS, Asparagine--tRNA ligase (Q74JA9; by sequence model)
- Lactococcus lactis subsp. cremoris (strain MG1363): asnS, Asparagine--tRNA ligase (A2RMQ1; by sequence model)
- Lactococcus lactis subsp. cremoris (strain SK11): asnS, Asparagine--tRNA ligase (Q02X21; by sequence model)
- Lactococcus lactis subsp. lactis (strain IL1403) (Streptococcus lactis): asnS, Asparagine--tRNA ligase (Q9CEK9; by sequence model)
- Latilactobacillus sakei subsp. sakei (strain 23K) (Lactobacillus sakei subsp. sakei): asnS, Asparagine--tRNA ligase (Q38X65; by sequence model)
- Lawsonia intracellularis (strain PHE/MN1-00): asnS, Asparagine--tRNA ligase (Q1MQG9; by sequence model)
- Legionella pneumophila (strain Corby): asnS, Asparagine--tRNA ligase (A5IE87; by sequence model)
- Legionella pneumophila (strain Lens): asnS, Asparagine--tRNA ligase (Q5WUG0; by sequence model)
- Legionella pneumophila (strain Paris): asnS, Asparagine--tRNA ligase (Q5X300; by sequence model)
- Leptospira borgpetersenii serovar Hardjo-bovis (strain JB197): asnS, Asparagine--tRNA ligase (Q04SB3; by sequence model)
- Leptospira borgpetersenii serovar Hardjo-bovis (strain L550): asnS, Asparagine--tRNA ligase (Q050D9; by sequence model)
- Leptospira interrogans serogroup Icterohaemorrhagiae serovar Lai (strain 56601): asnS, Asparagine--tRNA ligase (Q8F522; by sequence model)
- Leptospira interrogans serogroup Icterohaemorrhagiae serovar copenhageni (strain Fiocruz L1-130): asnS, Asparagine--tRNA ligase (Q72QT4; by sequence model)
- Ligilactobacillus salivarius (strain UCC118) (Lactobacillus salivarius): asnS, Asparagine--tRNA ligase (Q1WU36; by sequence model)
- Limosilactobacillus reuteri (strain DSM 20016) (Lactobacillus reuteri): asnS, Asparagine--tRNA ligase (A5VMP9; by sequence model)
- Limosilactobacillus reuteri subsp. reuteri (strain JCM 1112) (Lactobacillus reuteri): asnS, Asparagine--tRNA ligase (B2GA02; by sequence model)
- Listeria innocua serovar 6a (strain ATCC BAA-680 / CLIP 11262): asnS, Asparagine--tRNA ligase (Q92AB2; by sequence model)
- Listeria monocytogenes serotype 4b (strain F2365): asnS, Asparagine--tRNA ligase (Q71YB9; by sequence model)
- Listeria monocytogenes serovar 1/2a (strain ATCC BAA-679 / EGD-e): asnS, Asparagine--tRNA ligase (P58695; by sequence model)
- Listeria welshimeri serovar 6b (strain ATCC 35897 / DSM 20650 / CCUG 15529 / CIP 8149 / NCTC 11857 / SLCC 5334 / V8): asnS, Asparagine--tRNA ligase (A0AK01; by sequence model)
- Macaca fascicularis (Crab-eating macaque) (Cynomolgus monkey): NARS1, Asparagine--tRNA ligase, cytoplasmic (Q4R4Z1; by similarity)
- Malacoplasma penetrans (strain HF-2) (Mycoplasma penetrans): asnS, Asparagine--tRNA ligase (Q8EW03; by sequence model)
- Mannheimia succiniciproducens (strain KCTC 0769BP / MBEL55E): asnS, Asparagine--tRNA ligase (Q65TR1; by sequence model)
- Mesomycoplasma hyopneumoniae (strain 232) (Mycoplasma hyopneumoniae): asnS, Asparagine--tRNA ligase (Q600N9; by sequence model)
- Mesomycoplasma hyopneumoniae (strain 7448) (Mycoplasma hyopneumoniae): asnS, Asparagine--tRNA ligase (Q4A7W9; by sequence model)
- Mesomycoplasma hyopneumoniae (strain J / ATCC 25934 / NCTC 10110) (Mycoplasma hyopneumoniae): asnS, Asparagine--tRNA ligase (Q4A9S1; by sequence model)
- Mesoplasma florum (strain ATCC 33453 / NBRC 100688 / NCTC 11704 / L1) (Acholeplasma florum): asnS, Asparagine--tRNA ligase (Q6F0Y5; by sequence model)
- Metamycoplasma arthritidis (strain 158L3-1) (Mycoplasma arthritidis): asnS, Asparagine--tRNA ligase (B3PNG8; by sequence model)
- Microcystis aeruginosa (strain NIES-843 / IAM M-2473): asnS, Asparagine--tRNA ligase (B0JN99; by sequence model)
- Mus musculus (Mouse): Nars2, Asparaginyl-tRNA synthetase (Q8BGV0; by similarity); Nars1, Asparagine--tRNA ligase, cytoplasmic (Q8BP47; by similarity)
- Mycoplasma capricolum subsp. capricolum (strain California kid / ATCC 27343 / NCTC 10154): asnS, Asparagine--tRNA ligase (Q2SR42; by sequence model)
- Mycoplasma mobile (strain ATCC 43663 / 163K / NCTC 11711) (Mesomycoplasma mobile): asnS, Asparagine--tRNA ligase (Q6KHD7; by sequence model)
- Mycoplasma mycoides subsp. mycoides SC (strain CCUG 32753 / NCTC 10114 / PG1): asnS, Asparagine--tRNA ligase (Q6MUF2; by sequence model)
- Mycoplasmoides gallisepticum (strain R(low / passage 15 / clone 2)) (Mycoplasma gallisepticum): asnS, Asparagine--tRNA ligase (Q7NBM9; by sequence model)
- Mycoplasmoides genitalium (strain ATCC 33530 / DSM 19775 / NCTC 10195 / G37) (Mycoplasma genitalium): asnS, Asparagine--tRNA ligase (P47359; by sequence model)
- Mycoplasmoides pneumoniae (strain ATCC 29342 / M129 / Subtype 1) (Mycoplasma pneumoniae): asnS, Asparagine--tRNA ligase (P75521; by sequence model)
- Mycoplasmopsis pulmonis (strain UAB CTIP) (Mycoplasma pulmonis): asnS, Asparagine--tRNA ligase (Q98PF2; by sequence model)
- Myxococcus xanthus (strain DK1622): asnS, Asparagine--tRNA ligase (Q1DA04; by sequence model)
- Nitratidesulfovibrio vulgaris (strain ATCC 29579 / DSM 644 / CCUG 34227 / NCIMB 8303 / VKM B-1760 / Hildenborough) (Desulfovibrio vulgaris): asnS, Asparagine--tRNA ligase (Q72G53; by sequence model)
- Nitratidesulfovibrio vulgaris (strain DP4) (Desulfovibrio vulgaris): asnS, Asparagine--tRNA ligase (A1V9B8; by sequence model)
- Nostoc sp. (strain PCC 7120 / SAG 25.82 / UTEX 2576): asnS, Asparagine--tRNA ligase (P58692; by sequence model)
- Oceanobacillus iheyensis (strain DSM 14371 / CIP 107618 / JCM 11309 / KCTC 3954 / HTE831): asnS, Asparagine--tRNA ligase (Q8EQE2; by sequence model)
- Oenococcus oeni (strain ATCC BAA-331 / PSU-1): asnS, Asparagine--tRNA ligase (Q04EX6; by sequence model)
- Oleidesulfovibrio alaskensis (strain ATCC BAA-1058 / DSM 17464 / G20) (Desulfovibrio alaskensis): asnS, Asparagine--tRNA ligase (Q317J6; by sequence model)
- Onion yellows phytoplasma (strain OY-M): asnS, Asparagine--tRNA ligase (Q6YPH3; by sequence model)
- Parabacteroides distasonis (strain ATCC 8503 / DSM 20701 / CIP 104284 / JCM 5825 / NCTC 11152): asnS, Asparagine--tRNA ligase (A6LIA1; by sequence model)
- Pasteurella multocida (strain Pm70): asnS, Asparagine--tRNA ligase (Q9CN06; by sequence model)
- Pectobacterium atrosepticum (strain SCRI 1043 / ATCC BAA-672) (Erwinia carotovora subsp. atroseptica): asnS, Asparagine--tRNA ligase (Q6D453; by sequence model)
- Pelobacter propionicus (strain DSM 2379 / NBRC 103807 / OttBd1): asnS, Asparagine--tRNA ligase (A1APP8; by sequence model)
- Pelotomaculum thermopropionicum (strain DSM 13744 / JCM 10971 / SI): asnS, Asparagine--tRNA ligase (A5D2C2; by sequence model)
- Phocaeicola vulgatus (strain ATCC 8482 / DSM 1447 / JCM 5826 / CCUG 4940 / NBRC 14291 / NCTC 11154) (Bacteroides vulgatus): asnS, Asparagine--tRNA ligase (A6L0U5; by sequence model)
- Photobacterium profundum (strain SS9): asnS, Asparagine--tRNA ligase (Q6LPQ6; by sequence model)
- Photorhabdus laumondii subsp. laumondii (strain DSM 15139 / CIP 105565 / TT01) (Photorhabdus luminescens subsp. laumondii): asnS, Asparagine--tRNA ligase (Q7N622; by sequence model)
- Phytoplasma australiense: asnS, Asparagine--tRNA ligase (B1V8X4; by sequence model)
- Phytoplasma mali (strain AT): asnS, Asparagine--tRNA ligase (B3R0I1; by sequence model)
- Picosynechococcus sp. (strain ATCC 27264 / PCC 7002 / PR-6) (Agmenellum quadruplicatum): asnS, Asparagine--tRNA ligase (B1XKH1; by sequence model)
- Porphyromonas gingivalis (strain ATCC 33277 / DSM 20709 / CIP 103683 / JCM 12257 / NCTC 11834 / 2561): asnS, Asparagine--tRNA ligase (B2RK42; by sequence model)
- Porphyromonas gingivalis (strain ATCC BAA-308 / W83): asnS, Asparagine--tRNA ligase (Q7MVE5; by sequence model)
- Protochlamydia amoebophila (strain UWE25): asnS, Asparagine--tRNA ligase (Q6MEC9; by sequence model)
- Pseudoalteromonas atlantica (strain T6c / ATCC BAA-1087): asnS, Asparagine--tRNA ligase (Q15UN9; by sequence model)
- Pseudoalteromonas translucida (strain TAC 125): asnS, Asparagine--tRNA ligase (Q3IGU4; by sequence model)
- Psychromonas ingrahamii (strain DSM 17664 / CCUG 51855 / 37): asnS, Asparagine--tRNA ligase (A1SW33; by sequence model)
- Pyrococcus abyssi (strain GE5 / Orsay): asnS, Asparagine--tRNA ligase (Q9V251; by sequence model)
- Pyrococcus furiosus (strain ATCC 43587 / DSM 3638 / JCM 8422 / Vc1): asnS, Asparagine--tRNA ligase (Q8U4D3)
- Pyrococcus horikoshii (strain ATCC 700860 / DSM 12428 / JCM 9974 / NBRC 100139 / OT-3): asnS, Asparagine--tRNA ligase (O57980; by sequence model)
- Rhodopirellula baltica (strain DSM 10527 / NCIMB 13988 / SH1): asnS, Asparagine--tRNA ligase (Q7UHE1; by sequence model)
- Roseiflexus castenholzii (strain DSM 13941 / HLO8): asnS, Asparagine--tRNA ligase (A7NHQ4; by sequence model)
- Roseiflexus sp. (strain RS-1): asnS, Asparagine--tRNA ligase (A5UPW5; by sequence model)
- Saccharomyces paradoxus (Yeast) (Saccharomyces douglasii): DED81, Asparagine--tRNA ligase, cytoplasmic (P41908)
- Salmonella choleraesuis (strain SC-B67): asnS, Asparagine--tRNA ligase (Q57QZ8; by sequence model)
- Salmonella paratyphi A (strain ATCC 9150 / SARB42): asnS, Asparagine--tRNA ligase (Q5PGF0; by sequence model)
- Salmonella typhi: asnS, Asparagine--tRNA ligase (Q56112; by sequence model)
- Salmonella typhimurium (strain LT2 / SGSC1412 / ATCC 700720): asnS, Asparagine--tRNA ligase (P58696; by sequence model)
- Schizosaccharomyces pombe (strain 972 / ATCC 24843) (Fission yeast): nrs1, Probable asparagine--tRNA ligase, cytoplasmic (O94567); slm5, Asparagine--tRNA ligase, mitochondrial (Q9P6I0)
- Serratia proteamaculans (strain 568): asnS, Asparagine--tRNA ligase (A8GCJ5; by sequence model)
- Shewanella amazonensis (strain ATCC BAA-1098 / SB2B): asnS, Asparagine--tRNA ligase (A1S684; by sequence model)
- Shewanella baltica (strain OS155 / ATCC BAA-1091): asnS, Asparagine--tRNA ligase (A3D3V7; by sequence model)
- Shewanella baltica (strain OS185): asnS, Asparagine--tRNA ligase (A6WMP4; by sequence model)
- Shewanella baltica (strain OS195): asnS, Asparagine--tRNA ligase (A9KZ30; by sequence model)
- Shewanella denitrificans (strain OS217 / ATCC BAA-1090 / DSM 15013): asnS, Asparagine--tRNA ligase (Q12MT5; by sequence model)
- Shewanella frigidimarina (strain NCIMB 400): asnS, Asparagine--tRNA ligase (Q081Q0; by sequence model)
- Shewanella halifaxensis (strain HAW-EB4): asnS, Asparagine--tRNA ligase (B0TUU1; by sequence model)
- Shewanella loihica (strain ATCC BAA-1088 / PV-4): asnS, Asparagine--tRNA ligase (A3QE68; by sequence model)
- Shewanella oneidensis (strain ATCC 700550 / JCM 31522 / CIP 106686 / LMG 19005 / NCIMB 14063 / MR-1): asnS, Asparagine--tRNA ligase (Q8EEZ1; by sequence model)
- Shewanella pealeana (strain ATCC 700345 / ANG-SQ1): asnS, Asparagine--tRNA ligase (A8H467; by sequence model)
- Shewanella putrefaciens (strain CN-32 / ATCC BAA-453): asnS, Asparagine--tRNA ligase (A4Y6E4; by sequence model)
- Shewanella sediminis (strain HAW-EB3): asnS, Asparagine--tRNA ligase (A8FVU8; by sequence model)
- Shewanella sp. (strain ANA-3): asnS, Asparagine--tRNA ligase (A0KXL6; by sequence model)
- Shewanella sp. (strain MR-4): asnS, Asparagine--tRNA ligase (Q0HIB6; by sequence model)
- Shewanella sp. (strain MR-7): asnS, Asparagine--tRNA ligase (Q0HUL3; by sequence model)
- Shewanella sp. (strain W3-18-1): asnS, Asparagine--tRNA ligase (A1RK52; by sequence model)
- Shigella boydii serotype 4 (strain Sb227): asnS, Asparagine--tRNA ligase (Q31YR7; by sequence model)
- Shigella dysenteriae serotype 1 (strain Sd197): asnS, Asparagine--tRNA ligase (Q32E51; by sequence model)
- Shigella flexneri: asnS, Asparagine--tRNA ligase (P0A8M2; by sequence model)
- Shigella flexneri serotype 5b (strain 8401): asnS, Asparagine--tRNA ligase (Q0T6B1; by sequence model)
- Shigella sonnei (strain Ss046): asnS, Asparagine--tRNA ligase (Q3Z3J0; by sequence model)
- Shouchella clausii (strain KSM-K16) (Alkalihalobacillus clausii): asnS, Asparagine--tRNA ligase (Q5WGB1; by sequence model)
- Sodalis glossinidius (strain morsitans): asnS, Asparagine--tRNA ligase (Q2NU85; by sequence model)
- Solibacter usitatus (strain Ellin6076): asnS, Asparagine--tRNA ligase (Q023P9; by sequence model)
- Sorangium cellulosum (strain So ce56) (Polyangium cellulosum (strain So ce56)): asnS, Asparagine--tRNA ligase (A9GBR2; by sequence model)
- Staphylococcus aureus (strain COL): asnS, Asparagine--tRNA ligase (Q5HFW9; by sequence model)
- Staphylococcus aureus (strain JH1): asnS, Asparagine--tRNA ligase (A6U1S3; by sequence model)
- Staphylococcus aureus (strain JH9): asnS, Asparagine--tRNA ligase (A5ISY4; by sequence model)
- Staphylococcus aureus (strain MRSA252): asnS, Asparagine--tRNA ligase (Q6GGV5; by sequence model)
- Staphylococcus aureus (strain MSSA476): asnS, Asparagine--tRNA ligase (Q6G9A8; by sequence model)
- Staphylococcus aureus (strain MW2): asnS, Asparagine--tRNA ligase (Q8NWP3; by sequence model)
- Staphylococcus aureus (strain Mu3 / ATCC 700698): asnS, Asparagine--tRNA ligase (A7X2E9; by sequence model)
- Staphylococcus aureus (strain Mu50 / ATCC 700699): asnS, Asparagine--tRNA ligase (P67571; by sequence model)
- Staphylococcus aureus (strain N315): asnS, Asparagine--tRNA ligase (P67572; by sequence model)
- Staphylococcus aureus (strain NCTC 8325 / PS 47): asnS, Asparagine--tRNA ligase (Q2FYH6; by sequence model)
- Staphylococcus aureus (strain Newman): asnS, Asparagine--tRNA ligase (A6QH05; by sequence model)
- Staphylococcus aureus (strain USA300 / TCH1516): asnS, Asparagine--tRNA ligase (A8Z434; by sequence model)
- Staphylococcus aureus (strain USA300): asnS, Asparagine--tRNA ligase (Q2FGY6; by sequence model)
- Staphylococcus aureus (strain bovine RF122 / ET3-1): asnS, Asparagine--tRNA ligase (Q2YY52; by sequence model)
- Staphylococcus epidermidis (strain ATCC 12228 / FDA PCI 1200): asnS, Asparagine--tRNA ligase (Q8CSI9; by sequence model)
- Staphylococcus epidermidis (strain ATCC 35984 / DSM 28319 / BCRC 17069 / CCUG 31568 / BM 3577 / RP62A): asnS, Asparagine--tRNA ligase (Q5HP89; by sequence model)
- Staphylococcus haemolyticus (strain JCSC1435): asnS, Asparagine--tRNA ligase (Q4L6F8; by sequence model)
- Staphylococcus saprophyticus subsp. saprophyticus (strain ATCC 15305 / DSM 20229 / NCIMB 8711 / NCTC 7292 / S-41): asnS, Asparagine--tRNA ligase (Q49XR0; by sequence model)
- Streptococcus agalactiae serotype III (strain NEM316): asnS, Asparagine--tRNA ligase (P67573; by sequence model)
- Streptococcus agalactiae serotype Ia (strain ATCC 27591 / A909 / CDC SS700): asnS, Asparagine--tRNA ligase (Q3K2E5; by sequence model)
- Streptococcus agalactiae serotype V (strain ATCC BAA-611 / 2603 V/R): asnS, Asparagine--tRNA ligase (P67574; by sequence model)
- Streptococcus mutans serotype c (strain ATCC 700610 / UA159): asnS, Asparagine--tRNA ligase (Q8DTM2; by sequence model)
- Streptococcus pneumoniae (strain ATCC BAA-255 / R6): asnS, Asparagine--tRNA ligase (Q8CWQ4; by sequence model)
- Streptococcus pneumoniae serotype 2 (strain D39 / NCTC 7466): asnS, Asparagine--tRNA ligase (Q04JK7; by sequence model)
- Streptococcus pneumoniae serotype 4 (strain ATCC BAA-334 / TIGR4): asnS, Asparagine--tRNA ligase (Q97PR0; by sequence model)
- Streptococcus pyogenes serotype M1: asnS, Asparagine--tRNA ligase (P67575; by sequence model)
- Streptococcus pyogenes serotype M12 (strain MGAS2096): asnS, Asparagine--tRNA ligase (Q1JCQ7; by sequence model)
- Streptococcus pyogenes serotype M12 (strain MGAS9429): asnS, Asparagine--tRNA ligase (Q1JMN3; by sequence model)
- Streptococcus pyogenes serotype M18 (strain MGAS8232): asnS, Asparagine--tRNA ligase (P67577; by sequence model)
- Streptococcus pyogenes serotype M2 (strain MGAS10270): asnS, Asparagine--tRNA ligase (Q1JHS6; by sequence model)
- Streptococcus pyogenes serotype M28 (strain MGAS6180): asnS, Asparagine--tRNA ligase (Q48UH6; by sequence model)
- Streptococcus pyogenes serotype M3 (strain ATCC BAA-595 / MGAS315): asnS, Asparagine--tRNA ligase (P0DG28; by sequence model)
- Streptococcus pyogenes serotype M3 (strain SSI-1): asnS, Asparagine--tRNA ligase (P0DG29; by sequence model)
- Streptococcus pyogenes serotype M4 (strain MGAS10750): asnS, Asparagine--tRNA ligase (Q1J7K5; by sequence model)
- Streptococcus pyogenes serotype M5 (strain Manfredo): asnS, Asparagine--tRNA ligase (A2RFM5; by sequence model)
- Streptococcus pyogenes serotype M6 (strain ATCC BAA-946 / MGAS10394): asnS, Asparagine--tRNA ligase (Q5XD20; by sequence model)
- Streptococcus sanguinis (strain SK36): asnS, Asparagine--tRNA ligase (A3CNM0; by sequence model)
- Streptococcus suis (strain 05ZYH33): asnS, Asparagine--tRNA ligase (A4VTZ1; by sequence model)
- Streptococcus suis (strain 98HAH33): asnS, Asparagine--tRNA ligase (A4W083; by sequence model)
- Streptococcus thermophilus (strain ATCC BAA-250 / LMG 18311): asnS, Asparagine--tRNA ligase (Q5M4S8; by sequence model)
- Streptococcus thermophilus (strain ATCC BAA-491 / LMD-9): asnS, Asparagine--tRNA ligase (Q03L20; by sequence model)
- Streptococcus thermophilus (strain CNRZ 1066): asnS, Asparagine--tRNA ligase (Q5M067; by sequence model)
- Symbiobacterium thermophilum (strain DSM 24528 / JCM 14929 / IAM 14863 / T): asnS, Asparagine--tRNA ligase (Q67P26; by sequence model)
- Synechocystis sp. (strain ATCC 27184 / PCC 6803 / Kazusa): asnS, Asparagine--tRNA ligase (P52276; by sequence model)
- Syntrophobacter fumaroxidans (strain DSM 10017 / MPOB): asnS, Asparagine--tRNA ligase (A0LL53; by sequence model)
- Thermococcus gammatolerans (strain DSM 15229 / JCM 11827 / EJ3): asnS, Asparagine--tRNA ligase (C5A4R8; by sequence model)
- Thermococcus kodakarensis (strain ATCC BAA-918 / JCM 12380 / KOD1) (Pyrococcus kodakaraensis (strain KOD1)): asnS, Asparagine--tRNA ligase (Q5JHC1; by sequence model)
- Thermoplasma acidophilum (strain ATCC 25905 / DSM 1728 / JCM 9062 / NBRC 15155 / AMRC-C165): asnS, Asparagine--tRNA ligase (Q9HKS7; by sequence model)
- Thermoplasma volcanium (strain ATCC 51530 / DSM 4299 / JCM 9571 / NBRC 15438 / GSS1): asnS, Asparagine--tRNA ligase (Q979Y4; by sequence model)
- Thermosynechococcus vestitus (strain NIES-2133 / IAM M-273 / BP-1): asnS, Asparagine--tRNA ligase (Q8DG51; by sequence model)
- Thermus thermophilus (strain ATCC 27634 / DSM 579 / HB8): asnS, Asparagine--tRNA ligase (P54263; by sequence model)
- Thermus thermophilus (strain ATCC BAA-163 / DSM 7039 / HB27): asnS, Asparagine--tRNA ligase (Q72KF7; by sequence model)
- Treponema denticola (strain ATCC 35405 / DSM 14222 / CIP 103919 / JCM 8153 / KCTC 15104): asnS, Asparagine--tRNA ligase (Q73P19; by sequence model)
- Treponema pallidum (strain DSM 117211 / Nichols): asnS, Asparagine--tRNA ligase (O83618; by sequence model)
- Treponema pallidum subsp. pallidum (strain SS14): asnS, Asparagine--tRNA ligase (B2S3J9; by sequence model)
- Ureaplasma parvum serovar 3 (strain ATCC 27815 / 27 / NCTC 11736): asnS, Asparagine--tRNA ligase (B1AJ04; by sequence model)
- Ureaplasma parvum serovar 3 (strain ATCC 700970): asnS, Asparagine--tRNA ligase (Q9PQC6; by sequence model)
- Ureaplasma urealyticum serovar 10 (strain ATCC 33699 / Western): asnS, Asparagine--tRNA ligase (B5ZBH7; by sequence model)
- Vairimorpha ceranae (strain BRL01) (Microsporidian parasite) (Nosema ceranae): NCER_100652, Probable asparagine--tRNA ligase, cytoplasmic (C4V847)
- Vibrio cholerae serotype O1 (strain ATCC 39315 / El Tor Inaba N16961): asnS, Asparagine--tRNA ligase (Q9KSF9; by sequence model)
- Vibrio parahaemolyticus serotype O3:K6 (strain RIMD 2210633): asnS, Asparagine--tRNA ligase (Q87NH5; by sequence model)
- Vibrio vulnificus (strain CMCP6): asnS, Asparagine--tRNA ligase (Q8DAF0; by sequence model)
- Vibrio vulnificus (strain YJ016): asnS, Asparagine--tRNA ligase (Q7MJS0; by sequence model)
- Wigglesworthia glossinidia brevipalpis: asnS, Asparagine--tRNA ligase (Q8D2U1; by sequence model)
- Xanthomonas campestris pv. campestris (strain 8004): asnS, Asparagine--tRNA ligase (Q4UTA1; by sequence model)
- Xanthomonas campestris pv. campestris (strain ATCC 33913 / DSM 3586 / NCPPB 528 / LMG 568 / P 25): asnS, Asparagine--tRNA ligase (Q8PAC4; by sequence model)
- Xanthomonas citri pv. citri (strain 306): asnS, Asparagine--tRNA ligase (Q8PM16; by sequence model)
- Xanthomonas euvesicatoria pv. vesicatoria (strain 85-10) (Xanthomonas campestris pv. vesicatoria): asnS, Asparagine--tRNA ligase (Q3BV23; by sequence model)
- Xanthomonas oryzae pv. oryzae (strain KACC10331 / KXO85): asnS, Asparagine--tRNA ligase (Q5H049; by sequence model)
- Xanthomonas oryzae pv. oryzae (strain MAFF 311018): asnS, Asparagine--tRNA ligase (Q2P326; by sequence model)
- Xylella fastidiosa (strain 9a5c): asnS, Asparagine--tRNA ligase (Q9PAF5; by sequence model)
- Xylella fastidiosa (strain Temecula1 / ATCC 700964): asnS, Asparagine--tRNA ligase (Q87A82; by sequence model)
- Yersinia enterocolitica serotype O:8 / biotype 1B (strain NCTC 13174 / 8081): asnS, Asparagine--tRNA ligase (A1JMN8; by sequence model)
- Yersinia pestis: asnS, Asparagine--tRNA ligase (P58697; by sequence model)
- Yersinia pestis (strain Pestoides F): asnS, Asparagine--tRNA ligase (A4TMZ6; by sequence model)
- Yersinia pestis bv. Antiqua (strain Antiqua): asnS, Asparagine--tRNA ligase (Q1CA47; by sequence model)
- Yersinia pestis bv. Antiqua (strain Nepal516): asnS, Asparagine--tRNA ligase (Q1CGI7; by sequence model)
- Yersinia pseudotuberculosis serotype I (strain IP32953): asnS, Asparagine--tRNA ligase (Q66CG7; by sequence model)
- Yersinia pseudotuberculosis serotype O:1b (strain IP 31758): asnS, Asparagine--tRNA ligase (A7FJU5; by sequence model)

Literature: PMID:9421509, PMID:5040239, PMID:10966471
